OR5J2 (Homo sapiens): relations recorded in Comparative Toxicogenomics Database
This database curates links between chemicals and genes. Its gene-to-gene pairs are inferred by rule, often only because both genes are linked to the same chemical, so the cited papers may not show a direct effect.

OR5J2 is affected by 2-palmitoylglycerol [PMID 37199045]; CGP 52608 [PMID 28238834]; benzo[a]pyrene [PMID 27901495].
OR5J2 is in a complex with RORA.